cpn1 (ZFIN:ZDB-GENE-030131-9116)
Organism: Danio rerio
Type: Gene Ontology causal activity model

Annotated activities:
- cpn1 acts causally upstream of or within cellular response to estrogen stimulus [PMID 18618001]
- cpn1 acts causally upstream of or within liver development [PMID 23813869]